Regulator: ATR (ATR checkpoint kinase)
Species: Homo sapiens
Database: CollecTRI2
Regulator class: candidate transcription cofactor
Content: signed links from curated resources and from text mining of abstracts (ExTRI2); counts in brackets are statements of an increase or a decrease

Activated targets (111):
- ABCB1 (ATP binding cassette subfamily B member 1): ExTRI2; PMID 26657501
- AKT1 (AKT serine/threonine kinase 1): ExTRI2 (3 up, 0 down); PMID 18413665, 22261329, 22481935
- APOBEC3A (apolipoprotein B mRNA editing enzyme catalytic subunit 3A): ExTRI2; PMID 28655787
- APOBEC3B (apolipoprotein B mRNA editing enzyme catalytic subunit 3B): ExTRI2 (2 up, 0 down); PMID 31914134, 27634334
- ARG1 (arginase 1): ExTRI2; PMID 32917854
- ATM (ATM serine/threonine kinase): ExTRI2 (6 up, 1 down); PMID 18757420, 31114877, 20140190, 24899707, 19154794, 33791808, 35458687
- ATRIP (ATR interacting protein): ExTRI2; PMID 11721054, 17171639
- AURKB (aurora kinase B): ExTRI2; PMID 29170278, 25904336
- BAX (BCL2 associated X, apoptosis regulator): ExTRI2 (5 up, 3 down); PMID 29486184, 21976111, 28915641, 24114584, 17140287, 18606816, 30416649, 18523653 and 1 more
- BBC3 (BCL2 binding component 3): ExTRI2 (3 up, 1 down); PMID 24249729, 18089799, 28915641, 25937999
- BCL2 (BCL2 apoptosis regulator): ExTRI2; PMID 30416649
- BRCA1 (BRCA1 DNA repair associated): ExTRI2 (2 up, 0 down); PMID 16322207, 15987455, 23422745, 17010193, 11278964
- BRCA2 (BRCA2 DNA repair associated): ExTRI2; PMID 35179959, 34593815
- CASP10 (caspase 10): ExTRI2; PMID 29099485
- CCL22 (C-C motif chemokine ligand 22): ExTRI2; PMID 32917854
- CD226 (CD226 molecule): ExTRI2 (2 up, 0 down); PMID 19098271
- CD274 (CD274 molecule): ExTRI2 (6 up, 0 down); PMID 30941308, 35687697, 30755733, 33951601, 29531322
- CD47 (CD47 molecule): ExTRI2 (3 up, 0 down); PMID 35687697
- CD68 (CD68 molecule): ExTRI2; PMID 32917854
- CDC6 (cell division cycle 6): ExTRI2 (2 up, 0 down); PMID 22179839, 19154794
- CDH2 (cadherin 2): ExTRI2; PMID 30416649
- CDKN1A (cyclin dependent kinase inhibitor 1A): ExTRI2 (14 up, 4 down); PMID 21976111, 23813879, 17977830, 28145510, 19477925, 20413215, 25880007, 20686026 and 5 more
- CDKN2A (cyclin dependent kinase inhibitor 2A): ExTRI2; PMID 21270107
- CDKN2C (cyclin dependent kinase inhibitor 2C): ExTRI2; PMID 37349788
- CDKN2D (cyclin dependent kinase inhibitor 2D): ExTRI2; PMID 23593412
- CDKN3 (cyclin dependent kinase inhibitor 3): ExTRI2; PMID 38137027
- CEP72 (centrosomal protein 72): ExTRI2; PMID 37349788
- CHEK1 (checkpoint kinase 1): ExTRI2 (81 up, 5 down); PMID 21995812, 23598722, 25748360, 15870257, 18331829, 25912875, 12588868, 19633697 and 123 more
- CHEK2 (checkpoint kinase 2): ExTRI2 (15 up, 2 down); PMID 16741947, 25959398, 15668230, 11741320, 15226429, 15456903, 15159397, 15108799 and 15 more
- CLSPN (claspin): ExTRI2 (3 up, 0 down); PMID 18084324, 16880517, 15096610, 16828751, 21478680, 20427275
- CNTROB (centrobin, centriole duplication and spindle assembly protein): ExTRI2; PMID 31416397
- CYBB (cytochrome b-245 beta chain): ExTRI2; PMID 26256823
- DBF4 (DBF4-CDC7 kinase regulatory subunit): ExTRI2; PMID 22123827, 17276990, 37349788
- DCK (deoxycytidine kinase): ExTRI2 (6 up, 0 down); PMID 26620371, 31575977, 28808226
- DDX17 (DEAD-box helicase 17): ExTRI2; PMID 23398667
- DIAPH1 (diaphanous related formin 1): ExTRI2; PMID 30733838
- DTL (denticleless E3 ubiquitin protein ligase adapter): ExTRI2; PMID 23029527
- E2F1 (E2F transcription factor 1): ExTRI2 (3 up, 0 down); PMID 19391166, 22593008
- E2F3 (E2F transcription factor 3): ExTRI2; PMID 26921499
- FANCD2 (FA complementation group D2): ExTRI2 (3 up, 1 down); PMID 21995812, 23993743, 19633697, 18492607, 27398742, 37392383
- FAS (Fas cell surface death receptor): ExTRI2; PMID 18606816
- FBXO5 (F-box protein 5): ExTRI2; PMID 26939887
- FYN (FYN proto-oncogene, Src family tyrosine kinase): ExTRI2; PMID 34315513
- GADD45A (growth arrest and DNA damage inducible alpha): ExTRI2 (3 up, 0 down); PMID 15650754, 14609732
- GATA4 (GATA binding protein 4): ExTRI2 (2 up, 1 down); PMID 35185418, 32788179, 26404840
- GSK3B (glycogen synthase kinase 3 beta): ExTRI2 (2 up, 0 down); PMID 17283049
- H2AX (H2A.X variant histone): ExTRI2 (4 up, 2 down); PMID 35067196, 37517142, 16880517, 31839711, 15159397, 15226429, 28915641, 23422745 and 4 more
- HIF1A (hypoxia inducible factor 1 subunit alpha): ExTRI2 (3 up, 0 down); PMID 23085754, 22713662, 34715232
- HNRNPK (heterogeneous nuclear ribonucleoprotein K): ExTRI2; PMID 16360036
- IFNG (interferon gamma): ExTRI2; PMID 15882256
- IGF1 (insulin like growth factor 1): ExTRI2; PMID 24937130
- IL1B (interleukin 1 beta): ExTRI2; PMID 26256823
- IRF1 (interferon regulatory factor 1): ExTRI2; PMID 34196706
- KLK3 (kallikrein related peptidase 3): ExTRI2; PMID 35599270
- KLRC1 (killer cell lectin like receptor C1): ExTRI2 (2 up, 0 down); PMID 20028385
- KLRK1 (killer cell lectin like receptor K1): ExTRI2; PMID 26439264
- LATS1 (large tumor suppressor kinase 1): ExTRI2; PMID 25218637
- LIN9 (lin-9 DREAM MuvB core complex component): ExTRI2; PMID 37349788
- LMNA (lamin A/C): ExTRI2; PMID 37832547
- MAPK14 (mitogen-activated protein kinase 14): ExTRI2 (4 up, 0 down); PMID 18625709, 37408221
- MAPKAPK2 (MAPK activated protein kinase 2): ExTRI2; PMID 37408221
- MCM8 (minichromosome maintenance 8 homologous recombination repair factor): ExTRI2 (4 up, 0 down); PMID 37349788
- MDC1 (mediator of DNA damage checkpoint 1): ExTRI2; PMID 35133275, 14519663, 15734998
- MEN1 (menin 1): ExTRI2; PMID 23648481, 20175450
- MICA (MHC class I polypeptide-related sequence A): ExTRI2; PMID 17405908
- MKI67 (marker of proliferation Ki-67): ExTRI2; PMID 32917854
- MLH1 (mutL homolog 1): ExTRI2; PMID 21864706
- MMP2 (matrix metallopeptidase 2): ExTRI2; PMID 30416649
- MMP9 (matrix metallopeptidase 9): ExTRI2; PMID 30416649
- MRC1 (mannose receptor C-type 1): ExTRI2; PMID 32917854
- MT1DP (metallothionein 1D, pseudogene): ExTRI2; PMID 34715232
- NBN (nibrin): ExTRI2 (2 up, 0 down); PMID 19097996, 16880517, 15226429, 16530324, 17526493, 21390062
- NDE1 (nudE neurodevelopment protein 1): ExTRI2; PMID 37349788
- NORAD (non-coding RNA activated by DNA damage): ExTRI2; PMID 34587992
- PLEK (pleckstrin): ExTRI2; PMID 26256823
- PMAIP1 (phorbol-12-myristate-13-acetate-induced protein 1): ExTRI2; PMID 18606816
- PML (PML nuclear body scaffold): ExTRI2; PMID 31207547
- POLA1 (DNA polymerase alpha 1, catalytic subunit): ExTRI2; PMID 37349788
- POLM (DNA polymerase mu): ExTRI2; PMID 23922701
- POU3F1 (POU class 3 homeobox 1): ExTRI2; PMID 31212703
- PPARD (peroxisome proliferator activated receptor delta): ExTRI2; PMID 32917854
- PPP5C (protein phosphatase 5 catalytic subunit): ExTRI2; PMID 21921034, 36012478
- PTTG1 (PTTG1 regulator of sister chromatid separation, securin): ExTRI2; PMID 16645841, 27488803
- PVR (PVR cell adhesion molecule): ExTRI2 (2 up, 0 down); PMID 24045107, 21406724
- RAD51 (RAD51 recombinase): ExTRI2; PMID 35176943, 28962138
- RASSF1 (Ras association domain family member 1): ExTRI2; PMID 26607675
- REV3L (REV3 like, DNA directed polymerase zeta catalytic subunit): ExTRI2 (2 up, 0 down); PMID 31189884
- RHO (rhodopsin): ExTRI2; PMID 27702898
- RPA1 (replication protein A1): ExTRI2; PMID 19843584, 16412704, 24819595
- RPA2 (replication protein A2): ExTRI2; PMID 18025301, 17035231, 19843584, 24819595, 31582797, 23684611, 16412704, 37201767
- RRM2 (ribonucleotide reductase regulatory subunit M2): ExTRI2 (6 up, 0 down); PMID 19416980, 27764728, 22403396, 26921499, 26365377, 31649026
- SERPINE1 (serpin family E member 1): ExTRI2 (4 up, 0 down); PMID 15735814, 36681663
- SMC1A (structural maintenance of chromosomes 1A): ExTRI2; PMID 18375193, 19097996, 16880517, 21390062
- SMPD3 (sphingomyelin phosphodiesterase 3): ExTRI2; PMID 26512957
- SRC (SRC proto-oncogene, non-receptor tyrosine kinase): ExTRI2; PMID 34315513
- STAT3 (signal transducer and activator of transcription 3): ExTRI2; PMID 37517142
- TERC (telomerase RNA component): ExTRI2; PMID 17098743
- TERT (telomerase reverse transcriptase): ExTRI2; PMID 23284306
- TNF (tumor necrosis factor): ExTRI2 (2 up, 0 down); PMID 26256823, 24817034
- TOPBP1 (DNA topoisomerase II binding protein 1): ExTRI2 (4 up, 0 down); PMID 26572502, 35133275, 30631149, 26695634, 25091155, 38137027, 32459662, 29020638
- TP53 (tumor protein p53): ExTRI2 (45 up, 3 down); PMID 11711532, 15680327, 15970704, 16849690, 16258278, 15169897, 25912875, 17157788 and 49 more
- TP63 (tumor protein p63): ExTRI2; PMID 24482479
- TPP1 (tripeptidyl peptidase 1): ExTRI2; PMID 24260532
- TUG1 (taurine up-regulated 1): ExTRI2; PMID 37607907
- ULBP1 (UL16 binding protein 1): ExTRI2; PMID 19414815
- ULBP2 (UL16 binding protein 2): ExTRI2 (2 up, 0 down); PMID 23726848, 28689087
- VCPIP1 (valosin containing protein interacting protein 1): ExTRI2; PMID 32649882
- VEGFA (vascular endothelial growth factor A): ExTRI2 (4 up, 0 down); PMID 31719630, 27463284, 32917854
- XAF1 (XIAP associated factor 1): ExTRI2; PMID 24249729
- XPA (XPA, DNA damage recognition and repair factor): ExTRI2 (3 up, 0 down); PMID 23178497, 29124689, 20451471, 31779191, 16540648
- XRCC3 (X-ray repair cross complementing 3): ExTRI2; PMID 31618626, 23438602

Repressed targets (50):
- CCNB1 (cyclin B1): ExTRI2 (1 up, 1 down); PMID 31816347, 17406033
- RIF1 (replication timing regulatory factor 1): ExTRI2; PMID 35416772, 31209037
- IL19 (interleukin 19): ExTRI2 (1 up, 1 down); PMID 34932373
- CCNF (cyclin F): ExTRI2; PMID 22632967
- CCND1 (cyclin D1): ExTRI2 (1 up, 2 down); PMID 37385965, 19903334, 20506465
- SIRT1 (sirtuin 1): ExTRI2; PMID 22735644
- NPM1 (nucleophosmin 1): ExTRI2; PMID 15082766
- SOX10 (SRY-box transcription factor 10): ExTRI2; PMID 22971344
- CASP3 (caspase 3): ExTRI2 (1 up, 1 down); PMID 24114584, 16801388
- SKP2 (S-phase kinase associated protein 2): ExTRI2; PMID 21270107
- HPRT1 (hypoxanthine phosphoribosyltransferase 1): ExTRI2; PMID 24091629
- NUP62 (nucleoporin 62): ExTRI2 (0 up, 3 down); PMID 28796244, 32788179, 33134898
- PLK4 (polo like kinase 4): ExTRI2; PMID 30315225
- SOD2 (superoxide dismutase 2): ExTRI2; PMID 20514394
- CDH1 (cadherin 1): ExTRI2; PMID 30416649
- BCL6 (BCL6 transcription repressor): ExTRI2; PMID 17558410
- PARP1 (poly(ADP-ribose) polymerase 1): ExTRI2; PMID 33811702
- TERF2 (telomeric repeat binding factor 2): ExTRI2; PMID 18025071
- BCL2L1 (BCL2 like 1): ExTRI2; PMID 16424027
- RELA (RELA proto-oncogene, NF-kB subunit): ExTRI2; PMID 16424027, 15775976
- BAK1 (BCL2 antagonist/killer 1): ExTRI2; PMID 21976111
- MAPK8 (mitogen-activated protein kinase 8): ExTRI2; PMID 32917854
- CDK1 (cyclin dependent kinase 1): ExTRI2 (0 up, 4 down); PMID 31760882, 20371347, 31209037, 31816347
- JUN (Jun proto-oncogene, AP-1 transcription factor subunit): ExTRI2; PMID 15159397, 32917854
- CDC25A (cell division cycle 25A): ExTRI2 (1 up, 3 down); PMID 15190204, 24706497, 37639904, 22179839, 29725502
- EXO1 (exonuclease 1): ExTRI2; PMID 37227155, 35059327
- CDC7 (cell division cycle 7): ExTRI2 (0 up, 3 down); PMID 15220931, 37292881, 37336885
- CDC25C (cell division cycle 25C): ExTRI2 (1 up, 2 down); PMID 22842784, 23693077, 22871320, 32518522, 16645841, 26683224
- ATAD5 (ATPase family AAA domain containing 5): ExTRI2; PMID 15983387
- FOXM1 (forkhead box M1): ExTRI2; PMID 30139873
- CDKN1B (cyclin dependent kinase inhibitor 1B): ExTRI2; PMID 21270107
- PLK1 (polo like kinase 1): ExTRI2 (0 up, 6 down); PMID 11514540, 28607002, 15611664, 29262732, 37773176
- WRN (WRN RecQ like helicase): ExTRI2 (0 up, 3 down); PMID 20395656, 20802463, 17722654, 26695548, 37932011, 37662356
- COL11A2 (collagen type XI alpha 2 chain): ExTRI2; PMID 24114584
- RBBP8 (RB binding protein 8, endonuclease): ExTRI2; PMID 34521752, 33406258, 25771978
- HMGB1 (high mobility group box 1): ExTRI2; PMID 37346039
- SLFN11 (schlafen family member 11): ExTRI2 (1 up, 1 down); PMID 35004241, 31262879, 33653945
- CCNA2 (cyclin A2): ExTRI2; PMID 20686026
- CXCL12 (C-X-C motif chemokine ligand 12): ExTRI2 (0 up, 2 down); PMID 30410668
- CDK2 (cyclin dependent kinase 2): ExTRI2 (0 up, 4 down); PMID 15220931, 31649026, 29909278, 31816347
- TFF2 (trefoil factor 2): ExTRI2 (0 up, 2 down); PMID 11432841, 20566477
- MYOD1 (myogenic differentiation 1): ExTRI2; PMID 9590286
- TGFB1 (transforming growth factor beta 1): ExTRI2; PMID 30410668
- IL6 (interleukin 6): ExTRI2 (0 up, 2 down); PMID 30410668
- DCTN6 (dynactin subunit 6): ExTRI2; PMID 21270107
- APP (amyloid beta precursor protein): ExTRI2; PMID 27176072
- RNF4 (ring finger protein 4): ExTRI2; PMID 24142876
- BCL2L11 (BCL2 like 11): ExTRI2; PMID 37802502
- LINC-PINT (long independently transcribed non-coding RNA, p53 induced transcript): ExTRI2; PMID 33963177
- PCNA (proliferating cell nuclear antigen): ExTRI2; PMID 15805289

Targets with no sign in the literature, given a positive sign by the database's default rules (68):
- HORMAD2 (HORMA domain containing 2): ExTRI2; PMID 35133274
- DICER1 (dicer 1, ribonuclease III): ExTRI2; PMID 22922797
- HIPK2 (homeodomain interacting protein kinase 2): ExTRI2; PMID 30710753, 18536714
- SERPINA1 (serpin family A member 1): ExTRI2; PMID 10481016
- SETX (senataxin): ExTRI2; PMID 35133275
- CA9 (carbonic anhydrase 9): ExTRI2; PMID 23085754
- ARPC1B (actin related protein 2/3 complex subunit 1B): ExTRI2; PMID 36380368
- BID (BH3 interacting domain death agonist): ExTRI2; PMID 25253693, 23069655, 21113148
- HMGA2 (high mobility group AT-hook 2): ExTRI2; PMID 30416649, 23479505
- LATS2 (large tumor suppressor kinase 2): ExTRI2; PMID 19855428
- BIN2 (bridging integrator 2): ExTRI2; PMID 15650754
- ACTR8 (actin related protein 8): ExTRI2; PMID 29759113
- CDC25B (cell division cycle 25B): ExTRI2; PMID 16645841
- PALB2 (partner and localizer of BRCA2): ExTRI2; PMID 28089683, 27113759
- MCPH1 (microcephalin 1): ExTRI2; PMID 16783362, 17102619
- WEE1 (WEE1 G2 checkpoint kinase): ExTRI2; PMID 27488803
- PRKDC (protein kinase, DNA-activated, catalytic subunit): ExTRI2; PMID 16908529, 29309644
- ING1 (inhibitor of growth family member 1): ExTRI2; PMID 17585055
- MCM6 (minichromosome maintenance complex component 6): ExTRI2; PMID 26572502
- EXO5 (exonuclease 5): ExTRI2; PMID 34197737
- CEP164 (centrosomal protein 164): ExTRI2; PMID 18283122
- FASN (fatty acid synthase): ExTRI2; PMID 31509190
- USP1 (ubiquitin specific peptidase 1): ExTRI2; PMID 31086816
- PSMD4 (proteasome 26S subunit ubiquitin receptor, non-ATPase 4): ExTRI2; PMID 26572502
- HEXIM1 (HEXIM P-TEFb complex subunit 1): ExTRI2; PMID 33273553
- ZNF830 (zinc finger protein 830): ExTRI2; PMID 21191184
- SLX4 (SLX4 structure-specific endonuclease subunit): ExTRI2; PMID 35133275, 20670896, 19596236
- RFWD3 (ring finger and WD repeat domain 3): ExTRI2; PMID 21558276
- DDX19B (DEAD-box helicase 19B): ExTRI2; PMID 28314779
- SLC2A1 (solute carrier family 2 member 1): ExTRI2; PMID 23085754
- LINC01194 (long independently transcribed non-coding RNA 1194): ExTRI2; PMID 22952448
- RAD50 (RAD50 double strand break repair protein): ExTRI2; PMID 35133275, 17526493
- KDR (kinase insert domain receptor): ExTRI2; PMID 32802132
- RANBP3 (RAN binding protein 3): ExTRI2; PMID 35133275
- TP53BP1 (tumor protein p53 binding protein 1): ExTRI2; PMID 17553757
- TIMELESS (timeless circadian regulator): ExTRI2; PMID 37144518
- RAD17 (RAD17 checkpoint clamp loader component): ExTRI2; PMID 16885023, 19633697, 22948311
- RAD9A (RAD9 checkpoint clamp component A): ExTRI2; PMID 12760049, 38137027
- BECN1 (beclin 1): ExTRI2; PMID 35426771
- SMARCB1 (SWI/SNF related BAF chromatin remodeling complex subunit B1): ExTRI2; PMID 19805520
- PBK (PDZ binding kinase): ExTRI2; PMID 15220931
- SMC3 (structural maintenance of chromosomes 3): ExTRI2; PMID 35133275
- SCARNA2 (small Cajal body-specific RNA 2): ExTRI2; PMID 37775817
- SIAH1 (siah E3 ubiquitin protein ligase 1): ExTRI2; PMID 30796178
- MCM2 (minichromosome maintenance complex component 2): ExTRI2; PMID 25249630
- FHIT (fragile histidine triad diadenosine triphosphatase): ExTRI2; PMID 21286310, 20060399
- RAD51AP1 (RAD51 associated protein 1): ExTRI2; PMID 26572502
- SLC19A1 (solute carrier family 19 member 1): ExTRI2; PMID 16885023
- FANCM (FA complementation group M): ExTRI2; PMID 23698467
- DHX9 (DExH-box helicase 9): ExTRI2; PMID 37930853
- DCLRE1A (DNA cross-link repair 1A): ExTRI2; PMID 19423708
- HFM1 (helicase for meiosis 1): ExTRI2; PMID 28314779
- RHOB (ras homolog family member B): ExTRI2; PMID 25249323
- STON1 (stonin 1): ExTRI2; PMID 31291576
- STAU2 (staufen double-stranded RNA binding protein 2): ExTRI2; PMID 26843428
- FOS (Fos proto-oncogene, AP-1 transcription factor subunit): ExTRI2; PMID 35879366
- CDS1 (CDP-diacylglycerol synthase 1): ExTRI2; PMID 24647101
- NEK8 (NIMA related kinase 8): ExTRI2; PMID 23973373
- RRM2B (ribonucleotide reductase regulatory TP53 inducible subunit M2B): ExTRI2; PMID 26921499
- POLD4 (DNA polymerase delta 4, accessory subunit): ExTRI2; PMID 17317665
- TTI2 (TELO2 interacting protein 2): ExTRI2; PMID 36012478
- HSP90AA1 (heat shock protein 90 alpha family class A member 1): ExTRI2; PMID 29209046
- TET3 (tet methylcytosine dioxygenase 3): ExTRI2; PMID 28325772
- KHDC3L (KH domain containing 3 like, subcortical maternal complex member): ExTRI2; PMID 29125140
- PPP2R2A (protein phosphatase 2 regulatory subunit Balpha): ExTRI2; PMID 32522823
- MCM7 (minichromosome maintenance complex component 7): ExTRI2; PMID 23993743
- SOCS7 (suppressor of cytokine signaling 7): ExTRI2; PMID 17803907
- NEIL3 (nei like DNA glycosylase 3): ExTRI2; PMID 29348879
